Network: HIV Tat to TLR2/4-NFKB signaling pathway
KEGG network element N00436, Homo sapiens
Type: Pathogen

Definition:
Tat -> NFKB => (TNF,IFNA,IFNB1)

Steps:
(1) Tat (tat) activates NFKB (NFKB1+RELA).
(2) NFKB induces expression of (TNF,IFNA,IFNB1) (TNF, IFNA1, IFNA2, IFNA4, IFNA5, IFNA6, IFNA7, IFNA8, IFNA10, IFNA13, IFNA14, IFNA16, IFNA17, IFNA21, IFNB1).

Perturbants:
* K19258 (Tat)  tat; HIV-1 protein Tat

Genes:
* NFKB1; nuclear factor kappa B subunit 1 (GeneID 4790)
* RELA; RELA proto-oncogene, NF-kB subunit (GeneID 5970)
* TNF; tumor necrosis factor (GeneID 7124)
* IFNA1; interferon alpha 1 (GeneID 3439)
* IFNA2; interferon alpha 2 (GeneID 3440)
* IFNA4; interferon alpha 4 (GeneID 3441)
* IFNA5; interferon alpha 5 (GeneID 3442)
* IFNA6; interferon alpha 6 (GeneID 3443)
* IFNA7; interferon alpha 7 (GeneID 3444)
* IFNA8; interferon alpha 8 (GeneID 3445)
* IFNA10; interferon alpha 10 (GeneID 3446)
* IFNA13; interferon alpha 13 (GeneID 3447)
* IFNA14; interferon alpha 14 (GeneID 3448)
* IFNA16; interferon alpha 16 (GeneID 3449)
* IFNA17; interferon alpha 17 (GeneID 3451)
* IFNA21; interferon alpha 21 (GeneID 3452)
* IFNB1; interferon beta 1 (GeneID 3456)

Network maps:
* TLR signaling (nt06517)
* Human immunodeficiency virus 1 (HIV-1) (nt06161)

Pathways:
* Human immunodeficiency virus 1 infection (hsa05170)

Diseases:
* HIV infection (H01563)

References:
* Yokota S et al. The battle between virus and host: modulation of Toll-like receptor signaling pathways by virus infection. Mediators Inflamm 2010:184328 (2010) doi:10.1155/2010/184328
* Sauter D and Kirchhoff F. HIV replication: a game of hide and sense. Curr Opin HIV AIDS 11:173-81 (2016) doi:10.1097/COH.0000000000000233
* Demarchi F et al. Human immunodeficiency virus type 1 tat protein activates transcription factor NF-kappaB through the cellular interferon-inducible, double-stranded RNA-dependent protein kinase, PKR. J Virol 73:7080-6 (1999) doi:10.1128/JVI.73.8.7080-7086.1999
